MNXR176867: RXN-4844.c

Reaction: lubimin = 2-dehydrolubimin
Not balanced or not checked.
Compounds:
- lubimin (MNXM60430; chebi:27774), C15H24O2, charge 0, SMILES C=C(C)[C@@H]1CC[C@]2(C1)[C@H](C)C[C@H](O)C[C@@H]2C=O
- 2-dehydrolubimin (MNXM9814; metacycM:CPD-4742), C15H22O2, charge 0, SMILES C=C(C)[C@@H]1CC[C@]2(C1)[C@H](C)CC(=O)C[C@@H]2C=O

The same reaction in each source database:
- ModelSEED rxn24017 (RXN-4844.c): 2 H+ + 2-dehydrolubimin = Lubimin
